MAPKAPK3
Organism: Homo sapiens
Modification: phosphorylation
Protein name: MAP kinase-activated protein kinase 3

Substrates and sites (the sources may list a subunit or partner of the modifying enzyme):
1. BECN1: Ser90 [PhosphoSite, REACH, RLIMS-P, SIGNOR, Sparser; PMID 25693418, 26546165, 30767700, 31877888]
2. EEF2K: Ser377 [HPRD, KEA, PhosphoSite, SIGNOR, phosphoELM; PMID 12171600, 14709557]
3. HSPB1: Ser15 [HPRD, KEA, PhosphoSite, REACH, SIGNOR, Sparser, dbPTM, phosphoELM; PMID 1332886, 16565220, 18088087, 18212344, 18669648, 18691976, 18767875, 19007248, 19562805, 19651622, 19664994, 20058876, 20068231, 20166139, 20230923, 8774846, 34516752, 10383393, 16964243, 17081983]; Ser78 [HPRD, KEA, PhosphoSite, REACH, RLIMS-P, SIGNOR, Sparser, phosphoELM; PMID 1332886, 18212344, 18767875, 20058876, 20068231, 8774846, 21575178, 34516752]; Ser82 [HPRD, KEA, PhosphoSite, REACH, SIGNOR, Sparser, phosphoELM; PMID 1332886, 16565220, 16964243, 17924679, 18088087, 18212344, 18578522, 18669648, 18691976, 18707149, 18767875, 19007248, 19415658, 19562805, 19651622, 19664994, 19664995, 19691289, 20058876, 20068231, 20166139, 8774846, 34516752]
4. RCSD1: Ser179 [HPRD, PhosphoSite, REACH, RLIMS-P, SIGNOR, Sparser, dbPTM; PMID 15850461, 19367720, 19690332]; Ser244 [SIGNOR, Sparser; PMID 15850461]
5. TAB3: Ser506 [PhosphoSite, dbPTM; PMID 18021073]
6. WNK4: Ser575 [PhosphoSite]